Curated chemical-gene interactions, Comparative Toxicogenomics Database
Organism: Rattus norvegicus

Effects on cell and tissue processes:
- [Cisplatin results in increased DNA modification] which results in increased abundance of the compound, in Kidney Tubules, Proximal, Epithelial Cells, Cell Line (PMID 26739623)

Compound: cisplatin-deoxy(guanosine monophosphate guanosine) adduct (MeSH C094059)
